Coenzyme A biosynthesis in Clostridium botulinum (strain Langeland / NCTC 10281 / Type F)

Class: Cofactor biosynthesis

Sub-pathway: CoA from (R)-pantothenate
Step 1 of 5: Type III pantothenate kinase, gene coaX (CLI_3731), UniProt A7GJB7, EC 2.7.1.33
  (R)-pantothenate + ATP = (R)-4'-phosphopantothenate + ADP + H(+) [RHEA:16373]
  Cofactors: NH4(+), K(+)
  Location: Cytoplasm
  Function: Catalyzes the phosphorylation of pantothenate (Pan), the first step in CoA biosynthesis.
  Evidence for the pathway: by sequence model
Step 4 of 5: Phosphopantetheine adenylyltransferase, gene coaD (CLI_2554), UniProt A7GG79, EC 2.7.7.3
  (R)-4'-phosphopantetheine + ATP + H(+) = 3'-dephospho-CoA + diphosphate [RHEA:19801]
  Cofactors: Mg(2+)
  Location: Cytoplasm
  Function: Reversibly transfers an adenylyl group from ATP to 4'-phosphopantetheine, yielding dephospho-CoA (dPCoA) and pyrophosphate.
  Evidence for the pathway: by sequence model
